all-trans-farnesol biosynthesis

Source: MetaCyc pathway diagram

Identifier: PWY-6859

Processes:
1. IPP <=> DMAPP
   catalysed by: isopentenyl diphosphate isomerase; isopentenyl pyrophosphate isomerase [chromoplast]; Idi (needs or is activated by Zn2+, Mg2+) (inhibited by iodoacetamide, bromohydrin of isopentenyl pyrophosphate); Fni; Idi1 [cytoplasm]; isopentenyl-diphosphate delta-isomerase 1 [peroxisome] (needs or is activated by Mg2+ [peroxisome]); isopentenyl-diphosphate delta-isomerase 2 [peroxisome]
2. DMAPP + IPP <=> geranyl diphosphate + diphosphate
   catalysed by: geranylpyrophosphate synthase [chloroplast]; geranyl diphosphate synthase (GPPS.LSU, GPPS.SSU); geranyl diphosphate synthase; geranyl diphosphate synthase / myrcene synthase; ω,E,E-farnesyl diphosphate synthase / dimethylallyltranstransferase; stellata-2,6,19-triene synthase; geranylgeranyl diphosphate synthase; farnesyl pyrophosphate synthase; farnesyl diphosphate synthase; IdsA (needs or is activated by Mn2+, Mg2+); GPPS (geranyl pyrophosphate synthase, small subunit, geranyl pyrophosphate synthase, large subunit) (inhibited by pamidronate, herbicide 14A, zoledronate, risedronate, minodronate, alendronate); IspA (needs or is activated by Mg2+) (inhibited by iodoacetamide); Erg20; E-farnesyl diphosphate synthase
3. geranyl diphosphate + IPP <=> diphosphate + (2E,6E)-farnesyl diphosphate
   catalysed by: ω,E,E-farnesyl diphosphate synthase; geranylgeranyl diphosphate synthase; farnesyl diphosphate synthase; stellata-2,6,19-triene synthase; Erg20; E-farnesyl diphosphate synthase; Rv3398c; IdsA (needs or is activated by Mn2+, Mg2+); phomopsene synthase; ω,E,E-farnesyl diphosphate synthase / dimethylallyltranstransferase; IspA (needs or is activated by Mg2+) (inhibited by iodoacetamide)
4. H2O + (2E,6E)-farnesyl diphosphate => diphosphate + (2E,6E)-farnesol
   catalysed by: terpene synthase 1; farnesyl diphosphatase [cytoplasm]
